Kinetic measurements of one enzymatic reaction
Also curated for: Escherichia coli EC 2.7.7.76 molybdenum cofactor cytidylyltransferase (PMID 19542235).

Reaction: Mo-Molybdopterin + MocA <-> Enzyme-ligand complex (SABIO-RK)